Left side:
- 1-hexadecanoyl-sn-glycerol: CHEBI:75542; formula C19H38O4, charge 0; SMILES CCCCCCCCCCCCCCCC(=O)OC[C@@H](O)CO
- 1,2-di-(9Z-octadecenoyl)-sn-glycero-3-phosphocholine [1,2-dioleoyl-sn-glycero-3-phosphocholine]: CHEBI:74669; formula C44H84NO8P, charge 0; SMILES CCCCCCCC/C=C\CCCCCCCC(=O)OC[C@H](COP(=O)([O-])OCC[N+](C)(C)C)OC(=O)CCCCCCC/C=C\CCCCCCCC
Right side:
- 1-hexadecanoyl-3-(9Z)-octadecenoyl-sn-glycerol [1-palmitoyl-3-oleoyl-sn-glycerol]: CHEBI:75868; formula C37H70O5, charge 0; SMILES CCCCCCCC/C=C\CCCCCCCC(=O)OC[C@H](O)COC(=O)CCCCCCCCCCCCCCC
- (9Z-octadecenoyl)-sn-glycero-3-phosphocholine [oleoyl-sn-glycero-3-phosphocholine]: CHEBI:76083; formula C26H52NO7P, charge 0; SMILES *OC[C@H](COP(=O)([O-])OCC[N+](C)(C)C)O*
Reaction SMILES (left to right): CCCCCCCCCCCCCCCC(=O)OC[C@@H](O)CO.CCCCCCCC/C=C\CCCCCCCC(=O)OC[C@H](COP(=O)([O-])OCC[N+](C)(C)C)OC(=O)CCCCCCC/C=C\CCCCCCCC>>CCCCCCCC/C=C\CCCCCCCC(=O)OC[C@H](O)COC(=O)CCCCCCCCCCCCCCC.*OC[C@]([H])(COP(=O)([O-])OCC[N+](C)(C)C)O*
Status: approved, chemically balanced.

Enzymes curated in Swiss-Prot (5 proteins, 5 organisms):
- Mus musculus (Mouse): Pla2g15, Lysosomal phospholipase A and acyltransferase (Q8VEB4; physiological direction left-to-right; experimental; PMID:17626977)
- Bos taurus (Bovine): PLA2G15, Lysosomal phospholipase A and acyltransferase (Q8WMP9; physiological direction left-to-right; by similarity)
- Canis lupus familiaris (Dog) (Canis familiaris): PLA2G15, Lysosomal phospholipase A and acyltransferase (Q6XPZ3; physiological direction left-to-right; by similarity)
- Homo sapiens (Human): PLA2G15, Lysosomal phospholipase A and acyltransferase (Q8NCC3; physiological direction left-to-right; by similarity)
- Rattus norvegicus (Rat): Pla2g15, Lysosomal phospholipase A and acyltransferase (Q675A5; physiological direction left-to-right; by similarity)

Literature: PMID:17626977

These participants make up RHEA:38727: 1-hexadecanoyl-sn-glycerol + 1,2-di-(9Z-octadecenoyl)-sn-glycero-3-phosphocholine = 1-hexadecanoyl-3-(9Z)-octadecenoyl-sn-glycerol + (9Z-octadecenoyl)-sn-glycero-3-phosphocholine
Specific form of: a 1-acyl-sn-glycerol + a 1,2-diacyl-sn-glycero-3-phosphocholine = a monoacyl-sn-glycero-3-phosphocholine + a 1,3-diacyl-sn-glycerol (RHEA:44464)
